MNXR104049: RN0021

Reaction: Benzo[a]pyrene-2,3-oxide (MNXM162933) + H2O (WATER) = Benzo[a]pyrene-2,3-diol (MNXM163759)
Not balanced or not checked.
Compounds:
- Benzo[a]pyrene-2,3-oxide (MNXM162933; biggM:CN0012), C20H12O, charge 0, SMILES C1=CC2=C(C=C1)C1=C3C(=C2)C=CC2=C3C(=CC3OC23)C=C1
- H2O (WATER; mnx:WATER), H2O, charge 0, SMILES [H]O[H]
- Benzo[a]pyrene-2,3-diol (MNXM163759; biggM:CN0009)

The same reaction in each source database:
- BiGG RN0021C (RN0021): Benzo[a]pyrene-2,3-diol = H2O H2O + Benzo[a]pyrene-2,3-oxide
- BiGG RN0021R (RN0021): 2 H+ + Benzo[a]pyrene-2,3-diol = H2O H2O + Benzo[a]pyrene-2,3-oxide
- BiGG RN0021X (RN0021): 2 H+ + Benzo[a]pyrene-2,3-diol = H2O H2O + Benzo[a]pyrene-2,3-oxide
